RSPH10B2 (Homo sapiens): relations recorded in Comparative Toxicogenomics Database

RSPH10B2 is affected by acrylamide [PMID 32763439]; aristolochic acid A [PMID 33212167]; benzo[a]pyrene [PMID 27901495]; benzo[a]pyrene diol epoxide I [PMID 20018196]; lead diacetate [PMID 22839698]; zinc protoporphyrin [PMID 22839698].